Candidate Homo sapiens genes, from OCR of the figure and alias matching: LPA, APOB, CETP, PLTP, APOE, LCAT, APOA1, IGHA1, HPX, APOA2, ALB, HPR, C4B, MBL2, ECM1, F2, CFB, PROC, C3, CFH, F12, IGFALS, CLU, APOH, VTN, C9, KNG1, FETUB, SET, SRGN, SERPINC1, A2M, C4A, FGA, FGG, SERPING1, SERPIND1, PLG, C5, FGB, SERPINA1, F13B, HRG, FN1

Caption: Network of differentially expressed proteins in KD with CAD and CAA. (A) Network based on functionally-enriched KEGG pathways. The proteins in the network were differentially expressed proteins in the present study. (B) Network associated with the variations within patients with KD and CAD/CAA. CFH (yellow cluster), MBL2 (pink cluster), KNG1 (grey cluster), FN1 (green cluster) and SERPINC1 (green cluster) were identified as primary candidates involved in CAA and CAD (presented as bigger nodes with red circles). P<0.05 was a threshold for KEGG pathway enrichment. KD, Kawasaki disease; CAA, coronary artery aneurism; CAD, coronary artery dilation; KEGG, Kyoto Encyclopedia of Genes and Genomes; FN1, fibronectin 1; CFH, complement factor; KNG1, kininogen 1; MBL2, mannose binding lectin 2; SERPINC1, serpin family C member 1; FDR, false discovery rate.
Paper: Molecular basis of coronary artery dilation and aneurysms in patients with Kawasaki disease based on differential protein expression. Wanting Liu, et al. Mol Med Rep. 2018 Feb;17(2):2402-2414. PMC5783486, F4
Pathway figure: Network of differentially expressed proteins in KD with CAD and CAA
